Organism: Mus musculus

Ligands in cell-cell communication lists:
1. A0A0R4J063: listed by OmniPath ligrecextra; PMID 16597617
2. D3YWD4: listed by OmniPath ligrecextra; PMID 8663044
3. Fgf1 (Fibroblast growth factor 1): listed by OmniPath ligrecextra; stimulation; PMID 10336501, 10736564, 16597617, 1709094, 33961781, 25772309, 8663044, 25241761, 7680645, 11714710, 1385111
4. Fgf10 (Fibroblast growth factor 10): listed by OmniPath ligrecextra
5. Fgf11 (Fibroblast growth factor 11): listed by OmniPath ligrecextra; PMID 16597617
6. Fgf12 (Fibroblast growth factor 12): listed by OmniPath ligrecextra; PMID 16597617
7. Fgf13 (Fibroblast growth factor 13): listed by OmniPath ligrecextra; PMID 16597617
8. Fgf15 (Fibroblast growth factor 15): listed by OmniPath ligrecextra; stimulation; PMID 31529503, 10525310, 25772309, 14730967, 22442730, 19706524, 16597617
9. Fgf16 (Fibroblast growth factor 16): listed by OmniPath ligrecextra; stimulation; PMID 25772309, 16597617
10. Fgf17 (Fibroblast growth factor 17): listed by OmniPath ligrecextra; stimulation; PMID 25772309, 10751172, 16597617
11. Fgf18 (Fibroblast growth factor 18): listed by OmniPath ligrecextra; stimulation; PMID 25772309, 10751172, 16597617
12. Fgf2 (Fibroblast growth factor 2): listed by OmniPath ligrecextra; stimulation; PMID 25772309, 8530375, 8663044, 1385111, 10950949, 16597617, 7680645
13. Fgf20 (Fibroblast growth factor 20): listed by OmniPath ligrecextra; stimulation; PMID 25772309, 15621532, 16597617
14. Fgf21 (Fibroblast growth factor 21): listed by OmniPath ligrecextra; stimulation; PMID 22442730, 16597617
15. Fgf23 (Fibroblast growth factor 23): listed by OmniPath ligrecextra; stimulation; PMID 25772309, 16081635, 16597617, 37286607
16. Fgf4 (Fibroblast growth factor 4): listed by OmniPath ligrecextra; stimulation; PMID 11486033, 8663044, 25772309, 1385111, 16597617
17. Fgf5 (Fibroblast growth factor 5): listed by OmniPath ligrecextra; PMID 8663044, 1385111, 25772309, 16597617
18. Fgf6 (Fibroblast growth factor 6): listed by OmniPath ligrecextra; stimulation; PMID 1385111, 25772309, 16597617
19. Fgf7 (Fibroblast growth factor 7): listed by OmniPath ligrecextra; PMID 7680645
20. Fgf9 (Fibroblast growth factor 9): listed by OmniPath ligrecextra; PMID 8663044, 25772309, 16597617
21. Il17rd (Interleukin-17 receptor D): listed by OmniPath ligrecextra; inhibition
22. Kl (Klotho): listed by OmniPath ligrecextra; PMID 37286607
23. Klb (Beta-klotho): listed by OmniPath ligrecextra; stimulation
24. Q80ZL6: listed by OmniPath ligrecextra; PMID 11486033, 25772309, 10736564, 16597617

Receptor: A0A0R4IZY3